Raman2005 - Mycolic acid pathway of M. tuberculosis (BioModels BIOMD0000001046): Exchange and demand reactions
Organism: Mycobacterium tuberculosis
29 reactions.

Boundary reactions, cytoplasm, both ways: coenzyme-A; ADP; [acyl-carrier-protein]; biotin; ATP; pyrophosphate; AMP; HCO3-; phosphate; H+; acetyl-coA; CO2; NADPH; NADP; H2O; NADH; NAD; S-adenosyl-L-methionine; S-adenosyl-L-homocysteine.
Boundary reactions, cytoplasm, enters the system: apo-AcpM; AccB; ACP-FAS.
Boundary reactions, cytoplasm, leaves the system: BCCP-biotin; alpha-mycolate; cis-methoxy-mycolate; trans-methoxy-mycolate; cis-keto-mycolate; trans-keto-mycolate; Biomass: total.